Regulon: NagC regulon
Organism: Escherichia coli K-12 MG1655
Source: RegulonDB 14.5
Regulator type: transcription factor
Targets: 50 genes (1 activated, 32 repressed, 2 both)
Site symmetry: inverted-repeat
Sequences: binding site in capitals, flanks in lower case
The NagC, "N-acetylglucosamine," transcriptional dual regulator participates in regulating the phosphotransferase system (PTS). Its function is to coordinate the biosynthesis of the amino sugars, D-glucosamine (GlcN) and N-acetylglucosamine (GlcNAc) with their catabolism . The specific inducer for NagC is GlcNAc-6-P, the product of GlcNAc transport by the PTS NagC is displaced from its DNA targets by interacting with GlcNAc-6-P. Mutation in the first two amino acids of the recognition helix of the DNA-binding motif causes GlcNAc6P to act with NagC as a corepressor instead of as an inducer . Proline at the first position of this helix seems to contribute to the distinction between the NagC binding sites and suboptimal sites . Based on the structure of |FRAME: PD01896|, models for the three-dimensional structure of NagC and for the binding of GlcNAc-6-P were developed. The Nag regulon consists of two divergent operons, nagE and nagBACD.
Encoded by: nagC
Also called: NagR; NagC; transcriptional repressor of nag (N-acetylglucosamine) operon
Active forms: NagC
Inactive forms: NagC-N-acetyl-D-glucosamine 6-phosphate
Effectors that inactivate it: N-acetyl-D-glucosamine 6-phosphate

Regulated transcription units and genes:
- galP (promoter galPp, sigma70): galP, galactose:H+ symporter
    repressor, site actcacctatCTTAATTCACAATAAAAAATAACcatattggag at 2.0 from the transcription start; confirmed evidence (automated inference based on similarity to consensus sequences; binding of purified proteins; site mutation; high-throughput dna affinity purification (dap) sequencing). PMID 19007420, 34824476, 21070640
- chiZPQ (promoter chiZp): chiZ, small regulatory RNA ChiZ; chiP, chitooligosaccharide outer membrane channel; chiQ, lipoprotein ChiQ
    repressor, site gaaagagattGATAATTCGCGTCGCGAAAAATAgtctgttcct at -22.0 from the transcription start; strong evidence (automated inference based on similarity to consensus sequences; binding of purified proteins; gene expression analysis; high-throughput dna affinity purification (dap) sequencing). PMID 24593230, 34824476, 21070640
    repressor, site cggcgtttttTCTGCTTTTCTTCGCGAATTAATTccgcttcgca at -244.0 from the transcription start; strong evidence (binding of purified proteins; gene expression analysis). PMID 24593230
- ptsHI-crr (promoter ptsHp5, sigma32): ptsH, phosphocarrier protein HPr; ptsI, PTS enzyme I; crr, Enzyme IIAGlc
    repressor, site aaccagactaATTATTTTGATGCGCGAAATTAAtcgttacagg at 16.0 from the transcription start; weak evidence (automated inference based on similarity to consensus sequences). PMID 21070640
- creABCD (promoter creAp, sigma70): creA, PF05981 family protein CreA; creB, DNA-binding transcriptional regulator CreB; creC, sensory histidine kinase CreC; creD, putative inner membrane protein CreD
    repressor, site taatcaatatGTTATTTACCGTGACGAACTAATtgctcgtgta at 2.0 from the transcription start; weak evidence (automated inference based on similarity to consensus sequences). PMID 21070640
- dinI (promoter dinIp, sigma70): dinI, DNA damage-inducible protein I
    repressor, site ttgtcattagGTTATTTTACCTGTATAAATAACcagtatattc at -14.0 from the transcription start; weak evidence (automated inference based on similarity to consensus sequences). PMID 21070640
- ydeP (promoter ydePp, sigma70): ydeP, putative oxidoreductase YdeP
    repressor, site aagccagagtCTTATTTTTTATATTGAAAAATAtgttaattta at -28.0 from the transcription start; weak evidence (automated inference based on similarity to consensus sequences). PMID 21070640
- ptsHI-crr (promoter ptsHp4, sigma70): ptsH, phosphocarrier protein HPr; ptsI, PTS enzyme I; crr, Enzyme IIAGlc
    repressor, site aaccagactaATTATTTTGATGCGCGAAATTAAtcgttacagg at 13.0 from the transcription start; weak evidence (automated inference based on similarity to consensus sequences). PMID 21070640
- ptsHI-crr (promoter ptsHp3): ptsH, phosphocarrier protein HPr; ptsI, PTS enzyme I; crr, Enzyme IIAGlc
    repressor, site aaccagactaATTATTTTGATGCGCGAAATTAAtcgttacagg at 7.0 from the transcription start; weak evidence (automated inference based on similarity to consensus sequences). PMID 21070640
- eutSPQTDMNEJGHA: eutS, putative ethanolamine catabolic microcompartment shell protein EutS; eutP, putative ethanolamine utilization acetate kinase EutP; eutQ, putative ethanolamine utilization acetate kinase EutQ; eutT, putative ethanolamine utilization cobalamin adenosyltransferase; eutD, phosphate acetyltransferase EutD; eutM, putative ethanolamine catabolic microcompartment shell protein EutM; eutN, putative ethanolamine catabolic microcompartment shell protein EutN; eutE, acetaldehyde dehydrogenase (acetylating) EutE; eutJ, putative ethanolamine utilization chaperonin EutJ; eutG, putative alcohol dehydrogenase EutG; eutH, putative ethanolamine permease EutH; eutA, ethanolamine ammonia-lyase reactivase EutA
    effect not stated; weak evidence (automated inference based on similarity to consensus sequences). PMID 21070640
- feoABC (promoter feoAp, sigma70): feoA, Fe(2+) transport protein A; feoB, Fe2+ transporter FeoB; feoC, Fe(2+) transport protein FeoC
    effect not stated, site agccagtccgGGTAATTCACTATTCGAATTATAttttcgctgc at -128.0 from the transcription start; weak evidence (automated inference based on similarity to consensus sequences). PMID 21070640
- ydeNM (promoter ydeNp, sigma70): ydeN, putative sulfatase YdeN; ydeM, putative anaerobic sulfatase maturation enzyme YdeM
    repressor, site cttacatccaCTTATTTCTCTTCGTAAAATTACtttggaatta at -16.0 from the transcription start; weak evidence (automated inference based on similarity to consensus sequences; high-throughput dna affinity purification (dap) sequencing). PMID 34824476, 21070640
    repressor, site caataaattaGTTGTTTATCGGCGAGAAATTACttaatagaac at -140.0 from the transcription start; weak evidence (automated inference based on similarity to consensus sequences). PMID 21070640
- ptsHI-crr (promoter ptsHp, sigma32): ptsH, phosphocarrier protein HPr; ptsI, PTS enzyme I; crr, Enzyme IIAGlc
    repressor, site aaccagactaATTATTTTGATGCGCGAAATTAAtcgttacagg at 13.0 from the transcription start; weak evidence (automated inference based on similarity to consensus sequences). PMID 21070640
- nagBACD (promoter nagBp, sigma70): nagB, glucosamine-6-phosphate deaminase; nagA, N-acetylglucosamine-6-phosphate deacetylase; nagC, DNA-binding transcriptional dual regulator NagC; umpH, UMP phosphatase
    repressor, site tgtgtgaaaaTTTAATTCGTATCGCAAATTAAAcgcgtgtctt at -101.0 from the transcription start; confirmed evidence (binding of purified proteins; site mutation; gene expression analysis). PMID 11139621, 1848637, 31107208, 7934873, 9469834
    repressor, site aaccagaaaaCTTATTTTATCATTCAAAAAATCaggtcggatt at -7.0 from the transcription start; confirmed evidence (binding of purified proteins; site mutation; gene expression analysis). PMID 11139621, 1848637, 31107208, 7934873, 9469834
- chbBCARFG (promoter chbBp): chbB, N,N'-diacetylchitobiose-specific PTS enzyme IIB component; chbC, N,N'-diacetylchitobiose-specific PTS enzyme IIC component; chbA, N,N'-diacetylchitobiose-specific PTS enzyme IIA component; chbR, ChbR; chbF, monoacetylchitobiose-6-phosphate hydrolase; chbG, chitooligosaccharide monodeacetylase ChbG
    repressor, site ggcctgagttCTTAATTATCTTCGCGAATTATTtgcccgaaat at -112.0 from the transcription start; confirmed evidence (a person inferred or reviewed a computer inference of sequence function based on similarity to a consensus sequence.; binding of purified proteins; site mutation; automated inference based on similarity to consensus sequences; gene expression analysis; high-throughput dna affinity purification (dap) sequencing). PMID 15066032, 34824476, 18028317, 21070640
    repressor, site tctataccgtATACTCCTTTCAGCCACAAAAAAagtcatgttg at 1.0 from the transcription start; strong evidence (a person inferred or reviewed a computer inference of sequence function based on similarity to a consensus sequence.; binding of purified proteins; gene expression analysis). PMID 15066032
- glmUS (promoter glmUp1, sigma70): glmU, fused N-acetylglucosamine-1-phosphate uridyltransferase and glucosamine-1-phosphate acetyltransferase; glmS, L-glutamine—D-fructose-6-phosphate aminotransferase
    activator, site ttatcctctgTCCATTTCACGATGAAAAAAATGtagttttttc at -46.0 from the transcription start; confirmed evidence (a person inferred or reviewed a computer inference of sequence function based on similarity to a consensus sequence.; binding of purified proteins; site mutation). PMID 7545108, 11139621
    activator, site ctgttttcctGTTTATTCATTGATCGAAATAAGagcaaaaaca at -199.0 from the transcription start; confirmed evidence (a person inferred or reviewed a computer inference of sequence function based on similarity to a consensus sequence.; binding of purified proteins; site mutation; high-throughput dna affinity purification (dap) sequencing). PMID 7545108, 34824476, 11139621
- glmUS (promoter glmUp2, sigma70): glmU, fused N-acetylglucosamine-1-phosphate uridyltransferase and glucosamine-1-phosphate acetyltransferase; glmS, L-glutamine—D-fructose-6-phosphate aminotransferase
    repressor, site ttatcctctgTCCATTTCACGATGAAAAAAATGtagttttttc at 58.0 from the transcription start; confirmed evidence (a person inferred or reviewed a computer inference of sequence function based on similarity to a consensus sequence.; binding of purified proteins; site mutation). PMID 7545108, 11139621
    repressor, site ctgttttcctGTTTATTCATTGATCGAAATAAGagcaaaaaca at -96.0 from the transcription start; confirmed evidence (a person inferred or reviewed a computer inference of sequence function based on similarity to a consensus sequence.; binding of purified proteins; site mutation; high-throughput dna affinity purification (dap) sequencing). PMID 7545108, 34824476, 11139621
- manXYZ (promoter manXp, sigma70): manX, mannose-specific PTS enzyme IIAB component; manY, mannose-specific PTS enzyme IIC component; manZ, mannose-specific PTS enzyme IID component
    repressor, site cgatatctaaAATAAATCGCGAAACGCAGGGGTttttggttgt at 4.0 from the transcription start; weak evidence (binding of cellular extracts; gene expression analysis). PMID 1848637, 9484892
    repressor, site atgtgacaagGATATTTTACCTTTCGAAATTTCtgctaatcga at -80.0 from the transcription start; strong evidence (a person inferred or reviewed a computer inference of sequence function based on similarity to a consensus sequence.; binding of cellular extracts; automated inference based on similarity to consensus sequences; gene expression analysis; high-throughput dna affinity purification (dap) sequencing). PMID 1848637, 9484892, 34824476, 11139621, 21070640
- nanCMS (promoter nanCp): nanC, N-acetylneuraminate outer membrane channel; nanM, N-acetylneuraminate mutarotase; nanS, N-acetyl-9-O-acetylneuraminate esterase
    repressor, site aaccaggaaaCATATTTCATGATGAGAATTATGctcagcctga at -277.0 from the transcription start; confirmed evidence (a person inferred or reviewed a computer inference of sequence function based on similarity to a consensus sequence.; binding of purified proteins; site mutation; automated inference based on similarity to consensus sequences; high-throughput dna affinity purification (dap) sequencing). PMID 34824476, 15534208, 17238917, 21070640
    repressor, site aaaagatcgaCATATTTTGTGACACGAATTGCAaatctggttt at -65.0 from the transcription start; confirmed evidence (a person inferred or reviewed a computer inference of sequence function based on similarity to a consensus sequence.; binding of purified proteins; site mutation; automated inference based on similarity to consensus sequences; gene expression analysis). PMID 15743943, 15534208, 17238917
- nagE (promoter nagEp, sigma70): nagE, N-acetylglucosamine-specific PTS enzyme IIABC component
    repressor, site aatccgacctGATTTTTTGAATGATAAAATAAGttttctggtt at -125.0 from the transcription start; confirmed evidence (binding of purified proteins; site mutation; gene expression analysis). PMID 11139621, 31107208, 7934873, 9469834, 1848637
    repressor, site aagacacgcgTTTAATTTGCGATACGAATTAAAttttcacaca at -31.0 from the transcription start; confirmed evidence (binding of purified proteins; site mutation; gene expression analysis). PMID 11139621, 31107208, 7934873, 9469834, 1848637
- fimB (promoter fimBp2): fimB, Type 1 fimbriae regulatory protein FimB
    activator, site aaaccagattTGCAATTCGTGTCACAAAATATGtcgatctttt at -674.0 from the transcription start; confirmed evidence (a person inferred or reviewed a computer inference of sequence function based on similarity to a consensus sequence.; binding of purified proteins; site mutation; automated inference based on similarity to consensus sequences; gene expression analysis). PMID 15534208, 15743943, 17238917
    activator, site tcaggctgagCATAATTCTCATCATGAAATATGtttcctggtt at -462.0 from the transcription start; confirmed evidence (a person inferred or reviewed a computer inference of sequence function based on similarity to a consensus sequence.; binding of purified proteins; site mutation; automated inference based on similarity to consensus sequences; high-throughput dna affinity purification (dap) sequencing). PMID 15534208, 34824476, 17238917, 21070640
